Target: IGHG1
Organism: Homo sapiens
Identifier: P01857
Protein name: Immunoglobulin heavy constant gamma 1

Regulation collected from pathway and interaction resources:
Signalling regulators without a cited paper, each acts on IGHG1: EGFR [PhosphoPoint]
AR (Androgen receptor) induces transcription of IGHG1 [DoRothEA-reviews, ExTRI, DoRothEA confidence A; PMID 12734361, 17721441]
FOXP3 (Forkhead box protein P3) regulates transcription of IGHG1 [HTRIdb; PMID 20554955]
Binding partners, no direction known: FCGR2B [HINT, Lit-BM-17, SPIKE; PMID 11567028, 23744091, 17145710]; FCGR3A [HINT, HPRD; PMID 21768335, 22023369, 24334029, 26444434, 26850169, 15037082]; FCGR3B [HINT, HPRD; PMID 10917521, 11297532]; IGHG1 [HINT, HPRD; PMID 10678837, 10917521, 11297532, 11498595, 12527303, 16646632, 17368483, 17395205, 17400754, 19236877, 19250681, 1942055, 19924842, 20675355, 21768335, 21856937, 22023369, 22484364, 22543237, 22553781, 23025485, 23744091, 23745692, 23924797, 23929778, 24334029, 24522230, 24576605, 25036289, 25450767, 25561553, 25743157, 25880481, 25925696, 26299673, 26444434, 26527150, 26850169, 26996964, 28318221, 28475752, 28528777, 28604720, 28816592, 28985438, 34877503, 35981028, 36241613, 36814926, 7236608, 7788293, 4138920, 955567, 992566]; IGKC [HINT, HPRD, IntAct, Lit-BM-17, SPIKE; PMID 11183784, 11498595, 12552112, 1496010, 15174051, 22033520, 22362762, 23416764, 25865483, 25880481, 26457433, 29855358, 8599084, 9159478, 1522589]; IGLC1 [HINT, Lit-BM-17; PMID 15174051, 9530559]; IGLC2 [HINT, SPIKE; PMID 21998254, 22839360, 24463572, 29902444, 9530559, 16189514]

Intercellular roles and location: cell surface, extracellular, ligand, plasma membrane, secreted, transmembrane